probable FMNH2-dependent monooxygenase (PA2355); also called msuC

Organism: Pseudomonas aeruginosa PAO1
Location: Unknown
General function: oxidation-reduction process, metabolic process
Specific function: oxidoreductase activity, acting on the CH-CH group of donors, flavin adenine dinucleotide binding, acyl-CoA dehydrogenase activity